Tenamfetamine (INN)
KEGG drug D12715
Also called: 3,4-Methylenedioxyamphetamine; MDA

Properties
* Formula: C10H13NO2
* Exact mass: 179.0946
* Mol weight: 179.22

Efficacy
* Stimulant (central)

Targets
* SLC6A2 (NAT1)
* SLC6A3 (DAT1)
* SLC6A4 (HTT)

Pathways of the targets
* Synaptic vesicle cycle (hsa04721)
* Amphetamine addiction (hsa05031)

Classification
* Target-based classification of drugs > Transporters > Solute carrier family > SLC6 > SLC6A2 (NAT1)
* Target-based classification of drugs > Transporters > Solute carrier family > SLC6 > SLC6A3 (DAT1)
* Target-based classification of drugs > Transporters > Solute carrier family > SLC6 > SLC6A4 (HTT)
* Narcotics and psychotropics in Japan [br08308.html] > Narcotics by Cabinet Order Article 1 (163 substances)

Cross-references
* CAS: 4764-17-4
* PubChem: 497621128
